Organism: Homo sapiens

Receptors in cell-cell communication lists:
1. CADM3 (Cell adhesion molecule 3): listed by Cellinker (via LIANA)
2. EMC1 (ER membrane protein complex subunit 1): listed by Cellinker (via LIANA)
3. NCR2 (Natural cytotoxicity triggering receptor 2): listed by Cellinker (via LIANA)

Ligand: PRLR
Protein name: Prolactin receptor